AMP biosynthesis via de novo pathway in Proteus mirabilis (strain HI4320)

Class: Purine metabolism

Sub-pathway: AMP from IMP
Step 1 of 2: Adenylosuccinate synthetase, gene purA (PMI3370), UniProt B4F271, EC 6.3.4.4
  IMP + L-aspartate + GTP = N(6)-(1,2-dicarboxyethyl)-AMP + GDP + phosphate + 2 H(+) [RHEA:15753]
  Cofactors: Mg(2+)
  Location: Cytoplasm
  Evidence for the pathway: by sequence model
